Caption: Hypothetical model of how miR1447 mediated plant immunity in poplar. MiR1447 is involved in poplar resistance by regulating SA pathway. MiR1447 negatively regulates the expression of NPR1 and PR1, and overexpression of miR1447 compromises poplar resistance. After exogenous SA treatment, miR1447 positively regulates PAL‐mediated SA biosynthesis in the poplar with the pathogen infection. Moreover, miR1447 exerts biological functions by cleaving its target gene PopTCTP. The promoters of miR1447 and PopTCTP, containing the TCA element, are responsive to exogenous SA treatment. The miR1447‐PopTCTP module regulates the expression of chaperone protein dnaJ A6, which is a potential interaction protein of PopTCTP. Arrows represent positive regulation, and blocked arrows represent negative regulation. Scissors represent cleaving
Paper: Poplar miR1447 Is a Negative Regulator of Disease Resistance Through the SA‐Dependent Pathway. Dandan Xiao, et al. Plant Biotechnol J. 2026 Jun;24(6). PMC13205607, F8
Pathway figure: How miR1447 mediated plant immunity in poplar
